Relations of Homo sapiens LINC01019 in Comparative Toxicogenomics Database, through Pathway Commons

LINC01019 is affected by aflatoxin B1 [PMID 30157460]; bisphenol A [PMID 31601247]; fulvestrant [PMID 31601247].